ins-27
Organism: Caenorhabditis elegans

Receptors in cell-cell communication lists:
daf-2 (Insulin-like receptor): listed by Armingol 2022; Insulin signaling; secreted; ILP to IGFR; literature supported